MNXR175835: autoprothrombin II-A

Reaction: Peptides (MNXM588971) = a factor VIIIa (MNXM7346)
Not balanced or not checked.
Compounds:
- Peptides (MNXM588971; seedM:cpd27839), *, charge 0, SMILES [*]
- a factor VIIIa (MNXM7346; metacycM:Factor-VIIIa), C4H4N2O3*4, charge 0, SMILES [*]N[C@@H]([*])C(=O)N[C@@H]([*])C(=O)O[*]
EC numbers: 3.4.21.69 (activated protein C (thrombin-activated peptidase))

The same reaction in each source database:
- ModelSEED rxn21126 (autoprothrombin II-A; APC; GSAPC; RXN-10790.c; activated blood coagulation factor XIV; activated protein C; blood-coagulation factor XIVa; protein C (activated); protein Ca): Factor-VIIIa = Peptides
